Curated chemical-gene interactions, Comparative Toxicogenomics Database
Organism: Mus musculus

Interactions in context:
- SLC2A8 protein results in increased uptake of the compound (PMID 23396969)

Effects on cell and tissue processes:
- the compound results in decreased cellular metabolic process, in 3T3 Cells (PMID 32671443)
- [the compound co-treated with Vitamin B 12] results in decreased mitotic cell cycle (PMID 1962580)

Compound: Dehydroascorbic Acid (MeSH D003683)
